Pathway: isopentenyl diphosphate biosynthesis via DXP pathway
Organism: Helicobacter pylori (strain ATCC 700392 / 26695) (Campylobacter pylori)

Class: Isoprenoid biosynthesis

Sub-pathway: isopentenyl diphosphate from 1-deoxy-D-xylulose 5-phosphate
Step 1 of 6: 1-deoxy-D-xylulose 5-phosphate reductoisomerase, gene dxr (HP_0216), UniProt P56139, EC 1.1.1.267
  1-deoxy-D-xylulose 5-phosphate + NADPH + H(+) => 2-C-methyl-D-erythritol 4-phosphate + NADP(+) [RHEA:13717]
  Cofactors: Mg(2+), Mn(2+)
  Function: Catalyzes the NADPH-dependent rearrangement and reduction of 1-deoxy-D-xylulose-5-phosphate (DXP) to 2-C-methyl-D-erythritol 4-phosphate (MEP).
  Evidence for the pathway: by sequence model
Step 2 of 6: Bifunctional enzyme IspD/IspF, gene ispDF (HP_1020), UniProt O25664, EC 2.7.7.60, 4.6.1.12
  2-C-methyl-D-erythritol 4-phosphate + CTP + H(+) = 4-CDP-2-C-methyl-D-erythritol + diphosphate [RHEA:13429]
  4-CDP-2-C-methyl-D-erythritol 2-phosphate = 2-C-methyl-D-erythritol 2,4-cyclic diphosphate + CMP [RHEA:23864]
  Cofactors: a divalent metal cation
  Function: Bifunctional enzyme that catalyzes the formation of 4-diphosphocytidyl-2-C-methyl-D-erythritol from CTP and 2-C-methyl-D-erythritol 4-phosphate (MEP) (IspD), and catalyzes the conversion of 4-diphosphocytidyl-2-C-methyl-D-erythritol 2-phosphate (CDP-ME2P) to 2-C-methyl-D-erythritol 2,4-cyclodiphosphate (ME-CPP) with a corresponding release of cytidine 5-monophosphate (CMP) (IspF).
  Evidence for the pathway: by sequence model
Step 3 of 6: 4-diphosphocytidyl-2-C-methyl-D-erythritol kinase, gene ispE (HP_1443), UniProt O25984, EC 2.7.1.148
  4-CDP-2-C-methyl-D-erythritol + ATP = 4-CDP-2-C-methyl-D-erythritol 2-phosphate + ADP + H(+) [RHEA:18437]
  Evidence for the pathway: by sequence model
Step 4 of 6: Bifunctional enzyme IspD/IspF, gene ispDF (HP_1020), UniProt O25664, EC 2.7.7.60, 4.6.1.12
  2-C-methyl-D-erythritol 4-phosphate + CTP + H(+) = 4-CDP-2-C-methyl-D-erythritol + diphosphate [RHEA:13429]
  4-CDP-2-C-methyl-D-erythritol 2-phosphate = 2-C-methyl-D-erythritol 2,4-cyclic diphosphate + CMP [RHEA:23864]
  Cofactors: a divalent metal cation
  Evidence for the pathway: by sequence model
Step 5 of 6: 4-hydroxy-3-methylbut-2-en-1-yl diphosphate synthase (flavodoxin), gene ispG (HP_0625), UniProt O25342, EC 1.17.7.3
  (2E)-4-hydroxy-3-methylbut-2-enyl diphosphate + oxidized [flavodoxin] + H2O + 2 H(+) = 2-C-methyl-D-erythritol 2,4-cyclic diphosphate + reduced [flavodoxin] [RHEA:43604]
  Cofactors: [4Fe-4S] cluster
  Evidence for the pathway: by sequence model
Step 6 of 6: 4-hydroxy-3-methylbut-2-enyl diphosphate reductase, gene ispH (HP_0400), UniProt P65185, EC 1.17.7.4
  isopentenyl diphosphate + 2 oxidized [2Fe-2S]-[ferredoxin] + H2O = (2E)-4-hydroxy-3-methylbut-2-enyl diphosphate + 2 reduced [2Fe-2S]-[ferredoxin] + 2 H(+) [RHEA:24488]
  dimethylallyl diphosphate + 2 oxidized [2Fe-2S]-[ferredoxin] + H2O = (2E)-4-hydroxy-3-methylbut-2-enyl diphosphate + 2 reduced [2Fe-2S]-[ferredoxin] + 2 H(+) [RHEA:24825]
  Cofactors: [4Fe-4S] cluster
  Function: Catalyzes the conversion of 1-hydroxy-2-methyl-2-(E)-butenyl 4-diphosphate (HMBPP) into a mixture of isopentenyl diphosphate (IPP) and dimethylallyl diphosphate (DMAPP). Acts in the terminal step of the DOXP/MEP pathway for isoprenoid precursor biosynthesis.
  Evidence for the pathway: by sequence model
